An enzyme class
Reactions measured:
- L-Aspartate + 2-Oxoglutarate <-> L-Glutamate + Oxaloacetate
- L-Tryptophan + 2-Oxoglutarate <-> L-Glutamate + Indolepyruvate
- L-Phenylalanine + 2-Oxoglutarate <-> L-Glutamate + Phenylpyruvate
- L-Tyrosine + 2-Oxoglutarate <-> L-Glutamate + 3-(4-Hydroxyphenyl)pyruvate
- L-Leucine + 2-Oxoglutarate <-> L-Glutamate + 4-Methyl-2-oxopentanoate
- L-Valine + 2-Oxoglutarate <-> L-Glutamate + alpha-Ketovaline
- L-Isoleucine + 2-Oxoglutarate <-> L-Glutamate + 3-Methyl-2-oxopentanoate
- L-Isoleucine + 2-Oxoglutarate <-> L-Glutamate + (R)-2-Oxo-3-methylpentanoate
- L-Valine + (S)-3-Methyl-2-oxopentanoate <-> L-Isoleucine + alpha-Ketovaline
- L-Leucine + alpha-Ketovaline <-> L-Valine + 4-Methyl-2-oxopentanoate
- L-Valine + alpha-Ketovaline <-> L-Valine + alpha-Ketovaline
- L-Isoleucine + 2-Oxoglutarate <-> L-Glutamate + (S)-3-Methyl-2-oxopentanoate
- L-Leucine + 4-Methylthio-2-oxobutanoate <-> 4-Methyl-2-oxopentanoate + Methionine
- L-Valine + 4-Methylthio-2-oxobutanoate <-> alpha-Ketovaline + Methionine
- L-Isoleucine + 4-Methylthio-2-oxobutanoate <-> Methionine + (S)-3-Methyl-2-oxopentanoate

EC 2.6.1.42, branched-chain-amino-acid transaminase (SABIO-RK enzyme)
Other names: branched-chain-amino-acid:2-oxoglutarate aminotransferase; transaminase B; branched-chain amino acid aminotransferase; branched-chain amino acid-glutamate transaminase; branched-chain aminotransferase; L-branched chain amino acid aminotransferase; glutamate-branched-chain amino acid transaminase
Class: Transferases > Transferring nitrogenous groups > Transaminases (aminotransferases)